Ascorbate and aldarate metabolism in Saccharomyces cerevisiae S288C
Subsystem of yeast-GEM, a genome-scale metabolic model of Saccharomyces cerevisiae S288C, version 9.1.1. It holds 2 reactions and 1 gene.

reaction | equation | compartment | EC | gene rule | PMID
r_4296: D-Glucuronolactone:NAD+ oxidoreductase | 2 H2O + NAD + D-Glucuronolactone → 3 H+ + NADH + D-Glucarate | cytoplasm | 1.2.1.3 | HFD1 | -
r_4297: 4-Trimethylammoniobutanal:NAD+ 1-oxidoreductase; 4-Trimethylammoniobutanal:NAD+ oxidoreductase | H2O + NAD + 4-Trimethylammoniobutanal ⇌ 2 H+ + NADH + 4-Trimethylammoniobutanoate | cytoplasm | 1.2.1.3 | HFD1 | -